2 reactions in ModelSEED biochemistry, ordered through shared intermediates.

1. 6-Carboxyhyxanoate:CoA ligase (AMP-forming) (rxn02296): ATP + CoA + Pimelate <=> PPi + AMP + Pimeloyl-CoA. EC 6.2.1.14; dG'0 -3.2 +/- 1.6 kcal/mol (dGPredictor)
2. 6-Carboxyhexanoyl-CoA:L-alanine C-carboxyhexanoyltransferase (decarboxylating) (rxn02297): L-Alanine + H+ + Pimeloyl-CoA <=> CoA + CO2 + 8-Amino-7-oxononanoate. EC 2.3.1.47

Name of this MetaCyc pathway: 8-amino-7-oxononanoate biosynthesis III
Classes: 8-Amino-7-oxononanoate Biosynthesis; Biotin Biosynthesis; Vitamin Biosynthesis; Cofactor, Prosthetic Group, Electron Carrier, and Vitamin Biosynthesis
Contained in: biotin biosynthesis II